Reaction: H2O + Galactosylceramide <-> beta-D-Galactose + N-Acylsphingosine (SABIO-RK)
MetaNetX Reaction: MNXR132702

Homo sapiens: beta-glucosidase (EC 3.2.1.21), GBA3 (Q9H227). Source: Klotho-related protein is a novel cytosolic neutral beta-glycosylceramidase (PMID 17595169).
  - Galactosylceramide + H2O => beta-D-Galactose + N-Acylsphingosine; rate law Michaelis-Menten; recombinant; pH 6, 37 °C; Km(Galactosylceramide) 9.24e-06 ± 1.24e-06 M, kcat 0 to 0.0001667 s^-1, kcat/Km(Galactosylceramide) 0 to 166.7 M^-1 s^-1, concentration(unknown compound) 0.075 mg/ml